Regulon: SoxR regulon
Organism: Sinorhizobium meliloti 1021
Source: RegPrecise 3
Regulator type: Transcription factor
Regulation mode: activator (repressor)
Size: 4 genes in 4 operons
Method: comparative genomics reconstruction; positions are relative to the first gene's start codon
Biological process: Superoxide stress response
Effector: Paraquat
Regulator family: MerR
Regulator locus tag: SMc00182
Regulog: SoxR - Rhizobiales

Regulated operons:
- PF03358. Site: ACCTCAACTATAGTTGAGGT at -67 (score 6.5). Genes: PF03358 (SMc00183): NADPH-dependent FMN reductase.
- SMc03095. Site: ACCTCAAGTACGGTTGAGGT at -59 (score 6.2). Genes: SMc03095: HYPOTHETICAL UNKNOWN PROTEIN.
- PF07690. Site: ACCTCAACCGCGATTGAGGT at -62 (score 5.7). Genes: PF07690 (SMc01217): Permease of the major facilitator superfamily.
- soxR. Site: ACCTCAACTATAGTTGAGGT at -31 (score 6.5). Genes: soxR (SMc00182): Redox-sensitive transcriptional activator, MerR family.
